flavin-containing monooxygenase probable FAD-dependent monooxygenase (phzS, PA4217)

Organism: Pseudomonas aeruginosa PAO1
Location: Cytoplasmic
General function: phenazine biosynthetic process, metabolic process
Specific function: catalytic activity, monooxygenase activity, oxidoreductase activity